# Plexin-B1 (gene PLXNB1, UniProt O43157, HMDBP08506, locus 3p21.31); also called Semaphorin receptor SEP

Organism: Homo sapiens
Location: Isoform 3:Secreted
General function: Involved in receptor activity
Specific function: Receptor for SEMA4D. Plays a role in RHOA activation and subsequent changes of the actin cytoskeleton. Plays a role in axon guidance, invasive growth and cell migration
Domains: PSI (PF01437), Sema (PF01403), TIG (PF01833), Plexin_cytopl (PF08337)

## Associated metabolites
Guanosine triphosphate

## Gene Ontology
Component: cell part; membrane; intracellular
Function: molecular transducer activity; signal transducer activity; receptor activity
Process: biological regulation; regulation of biological process; regulation of cellular process; signal transduction; multicellular organismal process; multicellular organismal development

## References
PMID 19159218, PMID 19349973, PMID 15489334, PMID 16959974, PMID 16335952, PMID 9455477, PMID 15184888, PMID 12198496, PMID 15210733, PMID 11035813, PMID 12730235, PMID 10520995, PMID 8570614, PMID 12196628, PMID 12533544